Caption: Figure 3. Schematic of CLP-1 control of P-TEFb and gene transcription. When CLP-1 is bound to P-TEFb, the cdk9 kinase is inhibited and RNA pol II remains in an initiation state in which “paused” RNA synthesis produces only nascent RNAs. Dissociating or preventing CLP-1 from binding to P-TEFb de-represses cdk9 to phosphorylate RNA pol II and activate it to an elongation state in which it completes nascent RNA transcripts. The association of CLP-1 with P-TEFb is reversible and potentially subject to control by other factors such as signal transducers or transcription factors in their effort to promote transcription of their target genes.
Paper: The JAK-STAT pathway in hypertrophic stress signaling and genomic stress response. Michael A. Wagner, et al. JAKSTAT. 2012 Apr 1;1(2):131-141. PMC3670293, F3
Pathway figure: The JAK-STAT pathway in hypertrophic stress signaling and genomic stress response
